Ortholog: matrix metalloproteinase-11 (stromelysin 3)
KEGG ortholog K07993
Symbol: MMP11
EC: 3.4.24.-

[Functional classification]
- KEGG Orthology (KO) > Brite Hierarchies > Protein families: metabolism > Peptidases and inhibitors
- Peptidases and inhibitors > Metallo peptidases > Family M10

[Genes in model organisms]
- Homo sapiens (human): MMP11
- Mus musculus (house mouse): Mmp11
- Rattus norvegicus (rat): Mmp11
- Danio rerio (zebrafish): mmp11a, mmp11b

[References]
- Fanjul-Fernandez M et al. Matrix metalloproteinases: evolution, gene regulation and functional analysis in mouse models. Biochim Biophys Acta 1803:3-19 (2010) doi:10.1016/j.bbamcr.2009.07.004
- Amalinei C et al. Biology of metalloproteinases. Rom J Morphol Embryol 48:323-34 (2007)
- Basset P et al. A novel metalloproteinase gene specifically expressed in stromal cells of breast carcinomas. Nature 348:699-704 (1990) PMID:1701851
